MNXR193122: steroid C-25 hydroxylase

Reaction: 25-hydroxycholest-1,4-dien-3-one (MNXM1120429) + a reduced two electron carrier (MNXM36) = cholest-1,4-dien-3-one (MNXM16678) + Acceptor (MNXM8975) + H2O (WATER)
Not balanced or not checked.
Compounds:
- 25-hydroxycholest-1,4-dien-3-one (MNXM1120429; chebi:157655), C27H42O2, charge 0, SMILES C[C@H](CCCC(C)(C)O)[C@H]1CC[C@H]2[C@@H]3CCC4=CC(=O)C=C[C@]4(C)[C@H]3CC[C@]12C
- a reduced two electron carrier (MNXM36; metacycM:Donor-H2), H4*, charge 0, SMILES [H][*]([H])([H])[H]
- cholest-1,4-dien-3-one (MNXM16678; chebi:157654), C27H42O, charge 0, SMILES CC(C)CCC[C@@H](C)[C@H]1CC[C@H]2[C@@H]3CCC4=CC(=O)C=C[C@]4(C)[C@H]3CC[C@]12C
- Acceptor (MNXM8975; keggC:C00028)
- H2O (WATER; mnx:WATER), H2O, charge 0, SMILES [H]O[H]
EC numbers: 1.17.99.10 (steroid C-25 hydroxylase)

The same reaction in each source database:
- MetaCyc RXN-21429: cholesta-1,4-dien-3-one + H2O + an oxidized electron carrier => 25-hydroxycholesta-1,4-dien-3-one + a reduced two electron carrier
